# hsa-miR-382-3p

Organism: Homo sapiens
Source: miRTarBase
Content: experimentally tested microRNA to target interactions; genes are those of the organism named

Repressed targets with strong evidence (3):
- AKT1 (AKT serine/threonine kinase 1): qRT-PCR, Western blot, Immunostaining; PMID 26636539
- SAE1 (SUMO1 activating enzyme subunit 1): Luciferase reporter assay, Western blotting, qRT-PCR, Immunoprecipitaion (IP), Immunohistochemistry (IHC) (site UGGUUCUUULJUAAAGGAAUGAUA); PMID 35720620
- SLIT2 (slit guidance ligand 2): Luciferase reporter assay, Western blotting, qRT-PCR (site UUUUUUUGUAAUAUAAAUGAUAA); PMID 36894950

Weak evidence from HITS-CLIP, PMID 19536157 (8):
TRAF1, CD244, RSL24D1, GJD2, NLGN2, SELENOI, TYRP1, STPG1

Weak evidence from HITS-CLIP, PMID 23313552 (4):
- ITGBL1 (integrin subunit beta like 1)
- REL (REL proto-oncogene, NF-kB subunit)
- SLC30A6 (solute carrier family 30 member 6)
- STX12 (syntaxin 12)

Weak evidence from HITS-CLIP, PMID 23824327 (17):
- ZNF616 (zinc finger protein 616)
- RBM47 (RNA binding motif protein 47)
- GJD3 (gap junction protein delta 3)
- LIMS3 (LIM zinc finger domain containing 3)
- LIMS4 (LIM zinc finger domain containing 4)
- GABRB2 (gamma-aminobutyric acid type A receptor subunit beta2)
- SDHAF2 (succinate dehydrogenase complex assembly factor 2)
- HSD17B12 (hydroxysteroid 17-beta dehydrogenase 12)
- ATP9A (ATPase phospholipid transporting 9A)
- STX7 (syntaxin 7)
- XKR4 (XK related 4)
- ZKSCAN2 (zinc finger with KRAB and SCAN domains 2)
- CLMP (CXADR like cell adhesion molecule)
- NDUFV3 (NADH:ubiquinone oxidoreductase subunit V3)
- PRKAA2 (protein kinase AMP-activated catalytic subunit alpha 2)
- FPR1 (formyl peptide receptor 1)
- MEAF6 (MYST/Esa1 associated factor 6)

Weak evidence from HITS-CLIP, PMID 24374217 (15):
- NCOA3 (nuclear receptor coactivator 3)
- UHMK1 (U2AF homology motif kinase 1)
- ZCRB1 (zinc finger CCHC-type and RNA binding motif containing 1)
- SURF4 (surfeit 4)
- PRUNE2 (prune homolog 2 with BCH domain)
- MAP2 (microtubule associated protein 2)
- ENO2 (enolase 2)
- RPS4X (ribosomal protein S4 X-linked)
- CAPN7 (calpain 7)
- CPEB4 (cytoplasmic polyadenylation element binding protein 4)
- TGFBR3 (transforming growth factor beta receptor 3)
- PHLDB2 (pleckstrin homology like domain family B member 2)
- IPPK (inositol-pentakisphosphate 2-kinase)
- HERC2 (HECT and RLD domain containing E3 ubiquitin protein ligase 2)
- HP1BP3 (heterochromatin protein 1 binding protein 3)

Weak evidence from HITS-CLIP, PMID 27418678 (1):
CLPB

Weak evidence from PAR-CLIP, HITS-CLIP, PMID 21572407 (1):
PRRX1

Weak evidence from PAR-CLIP, PMID 20371350 (5):
AGO2 MYLIP COA8 ACTB LY6K

Weak evidence from PAR-CLIP, PMID 21572407 (7):
RACGAP1, CCDC127, LRIG3, TFCP2, PCTP, AGO3, CALM1

Weak evidence from PAR-CLIP, PMID 22012620 (5):
MYO6, UBE2W, BRD7, TXK, GP5

Weak evidence from PAR-CLIP, PMID 22100165 (1):
CDK19

Weak evidence from PAR-CLIP, PMID 22291592 (2):
- EXOC8 (exocyst complex component 8)
- ZSCAN16 (zinc finger and SCAN domain containing 16)

Weak evidence from PAR-CLIP, PMID 23446348 (5):
- KIAA1586 (KIAA1586)
- ZC3H12C (zinc finger CCCH-type containing 12C)
- UBN2 (ubinuclein 2)
- CFAP418 (cilia and flagella associated protein 418)
- SULT1B1 (sulfotransferase family 1B member 1)

Weak evidence from PAR-CLIP, PMID 23592263 (5):
- ABT1 (activator of basal transcription 1)
- PDIA5 (protein disulfide isomerase family A member 5)
- SPATA13 (spermatogenesis associated 13)
- TAF1D (TATA-box binding protein associated factor, RNA polymerase I subunit D)
- TNRC6A (trinucleotide repeat containing adaptor 6A)

Weak evidence from PAR-CLIP, PMID 24398324 (1):
- NRBF2 (nuclear receptor binding factor 2)

Weak evidence from PAR-CLIP, PMID 26701625 (2):
- CEBPB (CCAAT enhancer binding protein beta)
- COX6C (cytochrome c oxidase subunit 6C)

Weak evidence from PAR-CLIP, PMID 27292025 (1):
LIPA
